# Tnfsf4
Organism: Mus musculus
Protein name: Tumor necrosis factor ligand superfamily member 4

Receptors in cell-cell communication lists:
- Tnfrsf4 (Tumor necrosis factor receptor superfamily member 4): listed by Baccin 2020, Cain 2020, CellChatDB v2, CellTalkDB, ConnectomeDB2025, LIANA mouse consensus, NicheNet v1, Skelly 2018, Yuzwa 2016; OX40 signalling; secreted signaling; KEGG: mmu04060; inferred from the human pair; Cytokine; membrane ligand; curators' verdict: not expressed; PMID 12134113
- Traf2 (TNF receptor-associated factor 2): listed by Baccin 2020, Cain 2020, CellTalkDB, LIANA mouse consensus, NicheNet v1, OmniPath ligrecextra, Skelly 2018; predicted; Cytokine; membrane ligand; curators' verdict: not expressed; PMID 9418902, 16713569
- B1ASL3: listed by OmniPath ligrecextra; stimulation; PMID 12134113, 8076595, 16905106, 9488716, 11239407